# References for The Vezatin (Vezatin) Family (TC 8.A.134)

Hyenne, V., S. Louvet-Vallée, A. El-Amraoui, C. Petit, B. Maro, and M.C. Simmler. (2005). Vezatin, a protein associated to adherens junctions, is required for mouse blastocyst morphogenesis. Dev Biol 287: 180-191.
Koppel, N., M.B. Friese, H.L. Cardasis, T.A. Neubert, and S.J. Burden. (2019). Vezatin is required for the maturation of the neuromuscular synapse. Mol. Biol. Cell 30: 2571-2583.
Sousa, S., D. Cabanes, A. El-Amraoui, C. Petit, M. Lecuit, and P. Cossart. (2004). Unconventional myosin VIIa and vezatin, two proteins crucial for Listeria entry into epithelial cells. J Cell Sci 117: 2121-2130.